Dipk2a (MGI:MGI:1916111)
Organism: Mus musculus
Type: Gene Ontology causal activity model

Annotated activities:
- Dipk2a acts causally upstream of or within Golgi vesicle transport (occurs in tooth mesenchyme) [curator inference: PMID 19587158]
- Dipk2a has no recorded molecular function [no data found: GO_REF:0000015]
- Dipk2a acts causally upstream of or within negative regulation of smooth muscle cell apoptotic process (occurs in heart) [RNAi: PMID 24269490]
Other statements:
- Dipk2a (located in COPI-coated vesicle (part of tooth mesenchyme)) [direct assay: PMID 19587158]
- Dipk2a (located in Golgi membrane) [sequence orthology: GO_REF:0000008]
- Dipk2a (located in extracellular region (part of mesenchymal stem cell)) [direct assay: PMID 24269490]
- Dipk2a (part of COPI vesicle coat) [sequence orthology: GO_REF:0000008]